# UxuR2 regulon

Organism: Polaromonas sp. JS666
Source: RegPrecise 3
Regulator type: Transcription factor
Size: 18 genes in 4 operons
Method: comparative genomics reconstruction; positions are relative to the first gene's start codon

Regulated operons:
Operon uxuR3-Bpro_3978
  Site: AGTTTGGTCTAACCAGCAA at -198 (score 4)
  uxuR3 (Bpro_3977): Predicted transcriptional regulator for glucuronate utilization, GntR family
  Bpro_3978: Mandelate racemase/muconate lactonizing enzyme, C-terminal domain protein
Operon COG4948-Bpro_3961-Bpro_3960-mhpD
  Site: CAAGTGGTAAGGCCAATTG at -131 (score 5.5)
  COG4948 (Bpro_3962): Muconate cycloisomerase (EC 5.5.1.1)
  Bpro_3961: 2-keto-3-deoxy-L-fuconate dehydrogenase
  Bpro_3960: Dehydrogenases with different specificities (related to short-chain alcohol dehydrogenases)
  mhpD (Bpro_3959): 2-hydroxyhepta-2,4-diene-1,7-dioate isomerase (EC 5.3.3.-) / 5-carboxymethyl-2-oxo-hex-3- ene-1,7-dioate decarboxylase (EC 4.1.1.68)
Operon uxuR2-dctP-dctQ-dctM-uxaA
  Site: CAATTGGCCTTACCACTTG at 30 (score 5.5)
  uxuR2 (Bpro_3963): Predicted transcriptional regulator for glucuronate/galacturonate utilization, GntR family
  dctP (Bpro_3964): TRAP-type transport system, periplasmic component, predicted N-acetylneuraminate-binding protein
  dctQ (Bpro_3965): TRAP-type C4-dicarboxylate transport system, small permease component
  dctM (Bpro_3966): TRAP-type C4-dicarboxylate transport system, large permease component
  uxaA (Bpro_3967): Altronate/Galactarate hydrolase (EC 4.2.1.7)
Operon Bpro_3976-Bpro_3975-Bpro_3974-Bpro_3973-COG2055-COG2706-uxuA
  Site: TTGCTGGTTAGACCAAACT at -161 (score 4)
  Bpro_3976: ABC transporter amino acid-binding protein
  Bpro_3975: amino acid ABC transporter, permease protein
  Bpro_3974: amino acid ABC transporter, permease protein
  Bpro_3973: Glutamine transport ATP-binding protein glnQ
  COG2055 (Bpro_3972): Malate dehydrogenase (EC 1.1.1.37)
  COG2706 (Bpro_3971): 3-carboxymuconate cyclase
  uxuA (Bpro_3970): D-mannonate oxidoreductase (EC 1.1.1.57)

Biological process: Glucuronate utilization; Galacturonate utilization
Regulator family: GntR/Others
Regulator locus tag: Bpro_3963
Regulog: UxuR2 - Comamonadaceae
